Pathway: 1-deoxy-D-xylulose 5-phosphate biosynthesis
Organism: Stutzerimonas stutzeri (strain A1501) (Pseudomonas stutzeri)

Class: Metabolic intermediate biosynthesis

Sub-pathway: 1-deoxy-D-xylulose 5-phosphate from D-glyceraldehyde 3-phosphate and pyruvate
Step 1 of 1: 1-deoxy-D-xylulose-5-phosphate synthase, gene dxs (PST_3706), UniProt A4VQS8, EC 2.2.1.7
  D-glyceraldehyde 3-phosphate + pyruvate + H(+) = 1-deoxy-D-xylulose 5-phosphate + CO2 [RHEA:12605]
  Cofactors: Mg(2+), thiamine diphosphate
  Evidence for the pathway: by sequence model
